Reactive Oxygen Species (part 12 of 19)
Homo sapiens, Comparative Toxicogenomics Database, MeSH D017382

- [brusatol affects reactive oxygen species metabolic process] which results in increased abundance of Reactive Oxygen Species, in Lung, Cell Line, Tumor, Intracellular Space (PMID 33465425)
- brusatol inhibits the reaction [sulforaphane inhibits the reaction [[AGT protein modified form results in increased reactive oxygen species metabolic process] which results in increased abundance of Reactive Oxygen Species]], in Human Umbilical Vein Endothelial Cells (PMID 31957488)
- [bufotalin affects reactive oxygen species metabolic process] which results in increased abundance of Reactive Oxygen Species, in MDA-MB-231 Cells (PMID 37836626)
- [bufotalin affects reactive oxygen species metabolic process] which results in increased abundance of Reactive Oxygen Species, in Breast, Tumor Cells, Cultured (PMID 37836626)
- [butein affects reactive oxygen species metabolic process] which results in increased abundance of Reactive Oxygen Species, in Bone and Bones, Cell Line, Tumor, Intracellular Space (PMID 35130734)
- [Buthionine Sulfoximine affects reactive oxygen species metabolic process] which results in increased abundance of Reactive Oxygen Species, in HeLa Cells, Intracellular Space (PMID 35298964)
- Buthionine Sulfoximine promotes the reaction [[arsenite results in increased reactive oxygen species metabolic process] which results in increased abundance of Reactive Oxygen Species], in Urothelium, Cell Line, Transformed, Intracellular Space (PMID 36343453)
- Buthionine Sulfoximine promotes the reaction [[sodium arsenite affects reactive oxygen species metabolic process] which results in increased abundance of Reactive Oxygen Species], in HeLa Cells, Intracellular Space (PMID 35298964)
- [Butyric Acid affects reactive oxygen species metabolic process] which results in decreased abundance of Reactive Oxygen Species, in Neurons, Cell Line, Tumor (PMID 34748853)
- [[Butyric Acid co-treated with IFNG protein] affects reactive oxygen species metabolic process] which results in increased abundance of Reactive Oxygen Species, in Caco-2 Cells (PMID 33130239)
- Butyric Acid inhibits the reaction [[Oxalic Acid affects reactive oxygen species metabolic process] which results in increased abundance of Reactive Oxygen Species], in Kidney, Cell Line (PMID 37414240)
- [Cacodylic Acid affects reactive oxygen species metabolic process] which results in increased abundance of Reactive Oxygen Species, in Epithelial Cells, Cell Line, Tumor, Intracellular Space (PMID 32474354)
- [Cacodylic Acid results in increased reactive oxygen species metabolic process] which results in increased abundance of Reactive Oxygen Species, in Urinary Bladder, Epithelial Cells, Cell Line, Transformed (PMID 38630284)
- [Cadmium affects reactive oxygen species metabolic process] which results in increased abundance of Reactive Oxygen Species, in Placenta, Cell Line (PMID 33559965)
- [Cadmium Chloride affects reactive oxygen species metabolic process] which results in increased abundance of Reactive Oxygen Species, in Erythrocytes (PMID 37336463)
- [[Cadmium Chloride co-treated with deoxynivalenol] affects reactive oxygen species metabolic process] which results in increased abundance of Reactive Oxygen Species, in HT29 Cells (PMID 33309878)
- [[Cadmium Chloride results in increased abundance of Cadmium] co-treated with [Mercuric Chloride results in increased abundance of Mercury]] promotes the reaction [[[sodium arsenite results in increased abundance of Arsenic] which affects reactive oxygen species metabolic process] which results in decreased abundance of Reactive Oxygen Species], in Hep G2 Cells, Intracellular Space (PMID 33497711)
- [Cadmium Chloride results in increased abundance of Cadmium] inhibits the reaction [[myxothiazol results in increased reactive oxygen species metabolic process] which results in increased abundance of Reactive Oxygen Species], in Kidney Tubules, Proximal, Cell Line, Transformed, Mitochondria (PMID 35413622)
- [[Cadmium Chloride results in increased abundance of Cadmium] which affects reactive oxygen species metabolic process] which results in decreased abundance of Reactive Oxygen Species, in Hep G2 Cells, Intracellular Space (PMID 33497711)
- [[Cadmium Chloride results in increased abundance of Cadmium] which affects reactive oxygen species metabolic process] which results in increased abundance of Reactive Oxygen Species, in HeLa Cells (PMID 32142837)
- [[Cadmium Chloride results in increased abundance of Cadmium] which affects reactive oxygen species metabolic process] which results in increased abundance of Reactive Oxygen Species, in Fibroblasts, Cell Line, Transformed (PMID 32142837)
- [[Cadmium Chloride results in increased abundance of Cadmium] which affects reactive oxygen species metabolic process] which results in increased abundance of Reactive Oxygen Species, in Caco-2 Cells, Intracellular Space (PMID 31860779)
- [[Cadmium Chloride results in increased abundance of Cadmium] which affects reactive oxygen species metabolic process] which results in increased abundance of Reactive Oxygen Species, in Kidney Tubules, Proximal, Epithelial Cells, Cell Line, Transformed, Intracellular Space (PMID 34510229)
- [[Cadmium Chloride results in increased abundance of Cadmium] which affects reactive oxygen species metabolic process] which results in increased abundance of Reactive Oxygen Species, in PC-3 Cells (PMID 34687772)
- [[Cadmium Chloride results in increased abundance of Cadmium] which affects reactive oxygen species metabolic process] which results in increased abundance of Reactive Oxygen Species, in Hepatocytes, Cell Line, Transformed (PMID 36602393)
- [[Cadmium Chloride results in increased abundance of Cadmium] which affects reactive oxygen species metabolic process] which results in increased abundance of Reactive Oxygen Species, in Hep G2 Cells (PMID 36602393)
- [[Cadmium Chloride results in increased abundance of Cadmium] which affects reactive oxygen species metabolic process] which results in increased abundance of Reactive Oxygen Species, in Neurons, Cell Line, Tumor, Intracellular Space (PMID 37300869)
- [[Cadmium Chloride results in increased abundance of Cadmium] which affects reactive oxygen species metabolic process] which results in increased abundance of Reactive Oxygen Species, in Hep G2 Cells, Intracellular Space (PMID 37300854)
- [[[Cadmium Chloride results in increased abundance of Cadmium] which co-treated with Palmitic Acid] results in increased reactive oxygen species metabolic process] which results in increased abundance of Reactive Oxygen Species, in Hep G2 Cells (PMID 39296152)
- [[Cadmium Chloride results in increased abundance of Cadmium] which results in increased reactive oxygen species metabolic process] which results in increased abundance of Reactive Oxygen Species, in THP-1 Cells, Macrophages, Mitochondria (PMID 26370970)
- [[Cadmium Chloride results in increased abundance of Cadmium] which results in increased reactive oxygen species metabolic process] which results in increased abundance of Reactive Oxygen Species, in Kidney Tubules, Proximal, Cell Line, Transformed, Mitochondria (PMID 35413622)
- [Cadmium results in increased reactive oxygen species metabolic process] which results in increased abundance of Reactive Oxygen Species, in Embryonic Stem Cells, Myocytes, Cardiac, Cells, Cultured (PMID 29993192)
- [Cadmium results in increased reactive oxygen species metabolic process] which results in increased abundance of Reactive Oxygen Species, in Kidney Tubules, Proximal, Epithelial Cells, Cell Line, Transformed (PMID 35100813)
- [Cadmium results in increased reactive oxygen species metabolic process] which results in increased abundance of Reactive Oxygen Species, in Granulosa Cells, Cell Line, Tumor, Mitochondria (PMID 38290317)
- [Cadmium results in increased reactive oxygen species metabolic process] which results in increased abundance of Reactive Oxygen Species, in Blood, Cells, Cultured, Intracellular Space (PMID 28595784)
- [Cadmium results in increased reactive oxygen species metabolic process] which results in increased abundance of Reactive Oxygen Species, in Caco-2 Cells (PMID 32711312)
- [[cadmium sulfate results in increased abundance of Cadmium] which results in increased reactive oxygen species metabolic process] which results in increased abundance of Reactive Oxygen Species, in A549 Cells (PMID 36090678)
- [cadmium sulfate results in increased reactive oxygen species metabolic process] which results in increased abundance of Reactive Oxygen Species, in Kidney Tubules, Cell Line, Transformed (PMID 35794303)
- Caffeine promotes the reaction [[Acetaminophen affects reactive oxygen species metabolic process] which results in increased abundance of Reactive Oxygen Species], in Fetus, Cell Line, Transformed (PMID 33971260)
- Calcifediol inhibits the reaction [[TNF protein affects reactive oxygen species metabolic process] which results in increased abundance of Reactive Oxygen Species], in A549 Cells, Mitochondria (PMID 34255241)
- [[Calcitriol co-treated with salinomycin] affects reactive oxygen species metabolic process] which affects the abundance of Reactive Oxygen Species, in MCF-7 Cells, Intracellular Space (PMID 35914560)
- Calcitriol inhibits the reaction [[sodium arsenite results in increased reactive oxygen species metabolic process] which results in increased abundance of Reactive Oxygen Species], in Hepatic Stellate Cells, Cell Line, Transformed, Intracellular Space (PMID 37968493)
- [Calcium Oxalate affects reactive oxygen species metabolic process] which results in increased abundance of Reactive Oxygen Species, in Kidney Tubules, Proximal, Cell Line, Intracellular Space (PMID 34333021)
- [calcium silicate results in increased reactive oxygen species metabolic process] which results in increased abundance of Reactive Oxygen Species, in Placenta, Cell Line, Tumor, Intracellular Space (PMID 38301883)
- [calycosin-7-O-beta-D-glucoside affects reactive oxygen species metabolic process] which results in increased abundance of Reactive Oxygen Species, in Hep G2 Cells (PMID 36812960)
- [calycosin-7-O-beta-D-glucoside affects reactive oxygen species metabolic process] which results in increased abundance of Reactive Oxygen Species, in Liver, Cell Line, Tumor (PMID 36812960)
- [Cannabidiol affects reactive oxygen species metabolic process] which results in increased abundance of Reactive Oxygen Species, in Mammary Glands, Human, Cell Line, Tumor (PMID 24910342)
- [Cannabidiol affects reactive oxygen species metabolic process] which results in increased abundance of Reactive Oxygen Species, in Endometrium, Cell Line, Tumor (PMID 29441458)
- [Cannabidiol affects reactive oxygen species metabolic process] which results in increased abundance of Reactive Oxygen Species, in Brain, Cell Line, Tumor (PMID 26504004)
- [Cannabidiol affects reactive oxygen species metabolic process] which results in increased abundance of Reactive Oxygen Species, in Stomach, Cell Line, Tumor (PMID 31349651)
- [Cannabidiol affects reactive oxygen species metabolic process] which results in increased abundance of Reactive Oxygen Species, in Ovary, Cell Line, Tumor, Intracellular Space (PMID 36810933)
- [Cannabidiol affects reactive oxygen species metabolic process] which results in increased abundance of Reactive Oxygen Species, in Brain, Tumor Cells, Cultured (PMID 38583854)
- [[Cannabidiol co-treated with Dronabinol] affects reactive oxygen species metabolic process] which results in increased abundance of Reactive Oxygen Species, in Brain, Cell Line, Tumor (PMID 26504004)
- Cannabidiol inhibits the reaction [[tert-Butylhydroperoxide affects reactive oxygen species metabolic process] which results in increased abundance of Reactive Oxygen Species], in HaCaT Cells (PMID 31518892)
- capsazepine inhibits the reaction [[evodiamine affects reactive oxygen species metabolic process] which results in increased abundance of Reactive Oxygen Species], in Stomach, Cell Line, Tumor, Intracellular Space (PMID 34808100)
- [captax affects reactive oxygen species metabolic process] which results in increased abundance of Reactive Oxygen Species, in Ureter, Cell Line (PMID 35279910)
- [captax affects reactive oxygen species metabolic process] which results in increased abundance of Reactive Oxygen Species, in Ureter, Cell Line, Intracellular Space (PMID 35279910)
- [captax affects reactive oxygen species metabolic process] which results in increased abundance of Reactive Oxygen Species, in Hepatocytes, Cell Line, Intracellular Space (PMID 35279910)
- Carbidopa inhibits the reaction [[Carbon Tetrachloride affects reactive oxygen species metabolic process] which results in increased abundance of Reactive Oxygen Species], in Liver, Cell Line, Intracellular Space (PMID 35202708)
- Carbidopa inhibits the reaction [[Cisplatin affects reactive oxygen species metabolic process] which results in increased abundance of Reactive Oxygen Species], in Kidney Tubules, Proximal, Cell Line, Intracellular Space (PMID 34560070)
- Carbidopa inhibits the reaction [[Cisplatin affects reactive oxygen species metabolic process] which results in increased abundance of Reactive Oxygen Species], in Kidney Tubules, Proximal, Cell Line, Mitochondria (PMID 34560070)
- Carbidopa promotes the reaction [sarpogrelate inhibits the reaction [[Carbon Tetrachloride affects reactive oxygen species metabolic process] which results in increased abundance of Reactive Oxygen Species]], in Liver, Cell Line, Intracellular Space (PMID 35202708)
- [Carbon Tetrachloride affects reactive oxygen species metabolic process] which results in increased abundance of Reactive Oxygen Species, in Liver, Cell Line, Intracellular Space, Mitochondria (PMID 35202708)
- [Carbonyl Cyanide m-Chlorophenyl Hydrazone affects reactive oxygen species metabolic process] which results in increased abundance of Reactive Oxygen Species, in Liver, Cell Line (PMID 33630204)
- [Carboplatin affects reactive oxygen species metabolic process] which results in increased abundance of Reactive Oxygen Species, in Lung, Cell Line, Tumor (PMID 37951334)
- [Carboplatin affects reactive oxygen species metabolic process] which results in increased abundance of Reactive Oxygen Species, in A549 Cells (PMID 37951334)
- Carboplatin promotes the reaction [[CRT 0066101 affects reactive oxygen species metabolic process] which results in increased abundance of Reactive Oxygen Species], in Lung, Cell Line, Tumor (PMID 37951334)
- Carboplatin promotes the reaction [[CRT 0066101 affects reactive oxygen species metabolic process] which results in increased abundance of Reactive Oxygen Species], in A549 Cells (PMID 37951334)
- Carnitine inhibits the reaction [[quinone affects reactive oxygen species metabolic process] which results in increased abundance of Reactive Oxygen Species], in K562 Cells, Intracellular Space (PMID 32478940)
- carvacrol inhibits the reaction [[Diethylhexyl Phthalate affects reactive oxygen species metabolic process] which results in increased abundance of Reactive Oxygen Species], in HEK293 Cells, Intracellular Space (PMID 35521929)
- [caryophyllene affects reactive oxygen species metabolic process] which results in increased abundance of Reactive Oxygen Species, in Bone and Bones, Cell Line, Tumor, Intracellular Space (PMID 32359221)
- [caryophyllene affects reactive oxygen species metabolic process] which results in increased abundance of Reactive Oxygen Species, in Urinary Bladder, Cell Line, Tumor (PMID 34318533)
- [CASC9 protein affects reactive oxygen species metabolic process] which affects the abundance of Reactive Oxygen Species, in Pancreas, Cell Line, Tumor (PMID 35913601)
- CASC9 protein affects the reaction [[Gemcitabine affects reactive oxygen species metabolic process] which results in increased abundance of Reactive Oxygen Species], in Pancreas, Cell Line, Tumor (PMID 35913601)
- CASP8 protein affects the reaction [[[CRABP2 protein affects the susceptibility to olaparib] which affects reactive oxygen species metabolic process] which affects the abundance of Reactive Oxygen Species], in Ovary, Cell Line, Tumor (PMID 38493911)
- Catechin inhibits the reaction [[Cadmium results in increased reactive oxygen species metabolic process] which results in increased abundance of Reactive Oxygen Species], in Embryonic Stem Cells, Myocytes, Cardiac, Cells, Cultured (PMID 29993192)
- CAT protein affects the reaction [[Emodin affects reactive oxygen species metabolic process] which results in increased abundance of Reactive Oxygen Species], in Liver, Epithelial Cells, Cell Line, Transformed (PMID 34492313)
- CAT protein inhibits the reaction [[Diethylhexyl Phthalate results in increased reactive oxygen species metabolic process] which results in increased abundance of Reactive Oxygen Species], in HeLa Cells (PMID 33526986)
- CAT protein inhibits the reaction [[Hydrogen Peroxide affects reactive oxygen species metabolic process] which results in increased abundance of Reactive Oxygen Species], in U937 Cells (PMID 37659621)
- [celastrol results in increased reactive oxygen species metabolic process] which results in increased abundance of Reactive Oxygen Species, in Ovary, Cell Line, Tumor, Intracellular Space (PMID 39181414)
- [CHD8 protein affects reactive oxygen species metabolic process] which affects the abundance of Reactive Oxygen Species, in Neural Stem Cells, Cell Line (PMID 34259569)
- Chlormethiazole inhibits the reaction [[triptolide results in increased reactive oxygen species metabolic process] which results in increased abundance of Reactive Oxygen Species], in Hepatocytes, Cell Line, Transformed (PMID 34758665)
- [chloroacetonitrile affects reactive oxygen species metabolic process] which results in increased abundance of Reactive Oxygen Species, in HaCaT Cells, Intracellular Space (PMID 35842135)
- Chloroquine inhibits the reaction [[bisphenol A affects reactive oxygen species metabolic process] which results in increased abundance of Reactive Oxygen Species], in Trophoblasts, Cell Line, Transformed (PMID 38326183)
- [Chlorpromazine affects reactive oxygen species metabolic process] which results in increased abundance of Reactive Oxygen Species, in Hep G2 Cells (PMID 35156134)
- [Chlorpromazine affects reactive oxygen species metabolic process] which results in increased abundance of Reactive Oxygen Species, in Hepatocytes, Cells, Cultured (PMID 35156134)
- [Chlorpyrifos affects reactive oxygen species metabolic process] which results in decreased abundance of Reactive Oxygen Species, in MCF-7 Cells, Intracellular Space (PMID 35457321)
- [Chlorpyrifos affects reactive oxygen species metabolic process] which results in decreased abundance of Reactive Oxygen Species, in Breast, Cell Line, Tumor, Intracellular Space (PMID 35457321)
- [Chlorpyrifos affects reactive oxygen species metabolic process] which results in increased abundance of Reactive Oxygen Species, in Fetus, Mesencephalon, Cell Line, Transformed (PMID 29859868)
- [Cholestanols affects reactive oxygen species metabolic process] which results in increased abundance of Reactive Oxygen Species, in HeLa Cells (PMID 33422634)
- Cholestanols promotes the reaction [[Paclitaxel affects reactive oxygen species metabolic process] which results in increased abundance of Reactive Oxygen Species], in HeLa Cells (PMID 33422634)
- [chromium hexavalent ion affects reactive oxygen species metabolic process] which results in increased abundance of Reactive Oxygen Species, in HeLa Cells (PMID 24732427)
- chrysin inhibits the reaction [[[Aluminum Chloride co-treated with Hydrogen Peroxide] affects reactive oxygen species metabolic process] which results in increased abundance of Reactive Oxygen Species], in Neurons, Cell Line, Tumor (PMID 34774662)
- chrysin inhibits the reaction [[Hydrogen Peroxide affects reactive oxygen species metabolic process] which results in increased abundance of Reactive Oxygen Species], in Neurons, Cell Line, Tumor (PMID 34774662)
- chrysin inhibits the reaction [[Lipopolysaccharides affects reactive oxygen species metabolic process] which results in increased abundance of Reactive Oxygen Species], in THP-1 Cells, Microglia (PMID 34774662)
- chrysin inhibits the reaction [[tert-Butylhydroperoxide affects reactive oxygen species metabolic process] which results in increased abundance of Reactive Oxygen Species], in Neurons, Cell Line, Tumor (PMID 34774662)
- chrysin inhibits the reaction [[tert-Butylhydroperoxide affects reactive oxygen species metabolic process] which results in increased abundance of Reactive Oxygen Species], in THP-1 Cells, Microglia (PMID 34774662)
- cibinetide inhibits the reaction [[Doxorubicin affects reactive oxygen species metabolic process] which results in increased abundance of Reactive Oxygen Species], in Hep G2 Cells (PMID 32335150)
- cibinetide inhibits the reaction [[Doxorubicin affects reactive oxygen species metabolic process] which results in increased abundance of Reactive Oxygen Species], in Gingiva, Fibroblasts, Cell Line (PMID 32335150)
- [ciguatoxin 1B (CTX 1B) affects reactive oxygen species metabolic process] which results in increased abundance of Reactive Oxygen Species, in Brain, Astrocytes, Cells, Cultured (PMID 27796937)
- [Cisplatin affects reactive oxygen species metabolic process] which results in increased abundance of Reactive Oxygen Species, in Mesangial Cells, Cells, Cultured, Intracellular Space (PMID 29962303)
- [Cisplatin affects reactive oxygen species metabolic process] which results in increased abundance of Reactive Oxygen Species, in Kidney Tubules, Proximal, Cell Line, Intracellular Space (PMID 34560070)
- [Cisplatin affects reactive oxygen species metabolic process] which results in increased abundance of Reactive Oxygen Species, in Kidney Tubules, Proximal, Cell Line, Mitochondria (PMID 34560070, 38462020)
- [Cisplatin affects reactive oxygen species metabolic process] which results in increased abundance of Reactive Oxygen Species, in Brain, Cell Line, Tumor, Cytoplasm (PMID 35395232)
- [Cisplatin affects reactive oxygen species metabolic process] which results in increased abundance of Reactive Oxygen Species, in Brain, Cell Line, Tumor, Mitochondria (PMID 35395232)
- [Cisplatin affects reactive oxygen species metabolic process] which results in increased abundance of Reactive Oxygen Species, in A549 Cells (PMID 36460226)
- [Cisplatin affects reactive oxygen species metabolic process] which results in increased abundance of Reactive Oxygen Species, in HT29 Cells (PMID 36460226)
- [Cisplatin affects reactive oxygen species metabolic process] which results in increased abundance of Reactive Oxygen Species, in Intestine, Large, Cell Line, Tumor, Intracellular Space (PMID 31255669)
- [Cisplatin affects reactive oxygen species metabolic process] which results in increased abundance of Reactive Oxygen Species, in Chondrocytes, Cell Line, Transformed (PMID 37497868)
- [Cisplatin affects reactive oxygen species metabolic process] which results in increased abundance of Reactive Oxygen Species, in A549 Cells, Intracellular Space (PMID 37956922)
- [Cisplatin affects reactive oxygen species metabolic process] which results in increased abundance of Reactive Oxygen Species, in Granulosa Cells, Cell Line, Tumor (PMID 38056807)
- [[Cisplatin co-treated with Berberine] affects reactive oxygen species metabolic process] which results in increased abundance of Reactive Oxygen Species, in Lung, Cell Line, Tumor, Intracellular Space (PMID 36070022)
- [Cisplatin results in increased reactive oxygen species metabolic process] which results in increased abundance of Reactive Oxygen Species, in Colon, Cell Line, Tumor (PMID 39053794)
- [Clavulanic Acid affects reactive oxygen species metabolic process] which results in increased abundance of Reactive Oxygen Species, in Hepatocytes, Cells, Cultured (PMID 34767876)
- clinoptilolite inhibits the reaction [[Asbestos, Crocidolite affects reactive oxygen species metabolic process] which results in increased abundance of Reactive Oxygen Species], in A549 Cells (PMID 32123850)
- clinoptilolite inhibits the reaction [[Asbestos, Crocidolite affects reactive oxygen species metabolic process] which results in increased abundance of Reactive Oxygen Species], in Pleural Cavity, Epithelium, Cell Line, Transformed (PMID 32123850)
- clinoptilolite inhibits the reaction [[Asbestos, Serpentine affects reactive oxygen species metabolic process] which results in increased abundance of Reactive Oxygen Species], in A549 Cells (PMID 32123850)
- clinoptilolite inhibits the reaction [[Asbestos, Serpentine affects reactive oxygen species metabolic process] which results in increased abundance of Reactive Oxygen Species], in Pleural Cavity, Epithelium, Cell Line, Transformed (PMID 32123850)
- [Clioquinol affects reactive oxygen species metabolic process] which results in increased abundance of Reactive Oxygen Species, in MCF-7 Cells (PMID 32661532)
- Clorgyline inhibits the reaction [[Carbon Tetrachloride affects reactive oxygen species metabolic process] which results in increased abundance of Reactive Oxygen Species], in Liver, Cell Line, Intracellular Space (PMID 35202708)
- Clorgyline inhibits the reaction [[Cisplatin affects reactive oxygen species metabolic process] which results in increased abundance of Reactive Oxygen Species], in Kidney Tubules, Proximal, Cell Line, Intracellular Space (PMID 34560070)
- Clorgyline inhibits the reaction [[Cisplatin affects reactive oxygen species metabolic process] which results in increased abundance of Reactive Oxygen Species], in Kidney Tubules, Proximal, Cell Line, Mitochondria (PMID 34560070)
- Clorgyline promotes the reaction [sarpogrelate inhibits the reaction [[Carbon Tetrachloride affects reactive oxygen species metabolic process] which results in increased abundance of Reactive Oxygen Species]], in Liver, Cell Line, Intracellular Space (PMID 35202708)
- CNR1 protein affects the reaction [[[osteum co-treated with Palmitic Acid] affects reactive oxygen species metabolic process] which results in increased abundance of Reactive Oxygen Species], in Kidney Tubules, Proximal, Cell Line, Transformed (PMID 31454063)
- [Coal Ash affects reactive oxygen species metabolic process] which results in increased abundance of Reactive Oxygen Species, in Bronchi, Epithelial Cells, Cell Line, Transformed (PMID 21626191)
- [[cobalt sulfate results in increased abundance of Cobalt] which affects reactive oxygen species metabolic process] which results in increased abundance of Reactive Oxygen Species, in A549 Cells (PMID 34468815)
- [[cobalt sulfate results in increased abundance of Cobalt] which affects reactive oxygen species metabolic process] which results in increased abundance of Reactive Oxygen Species, in Lung, Epithelial Cells, Cell Line (PMID 34468815)
- [Colchicine affects reactive oxygen species metabolic process] which results in increased abundance of Reactive Oxygen Species, in Neurons, Cell Line, Tumor, Intracellular Space (PMID 33617922)
- [Colchicine affects reactive oxygen species metabolic process] which results in increased abundance of Reactive Oxygen Species, in Neurons, Cell Line, Tumor (PMID 34748853)
- Colchicine inhibits the reaction [[[Pyruvaldehyde co-treated with ALB protein] affects reactive oxygen species metabolic process] which results in increased abundance of Reactive Oxygen Species], in Myocytes, Cardiac, Cell Line, Transformed (PMID 38372178)
- [Colforsin affects reactive oxygen species metabolic process] which results in increased abundance of Reactive Oxygen Species, in Blood, Cell Line, Tumor (PMID 38042493)
- [Copper Sulfate results in increased abundance of Copper] promotes the reaction [[ethyl maltol affects reactive oxygen species metabolic process] which results in increased abundance of Reactive Oxygen Species], in Lung, Cell Line, Tumor (PMID 33271249)
- [coumarin analog affects reactive oxygen species metabolic process] which results in increased abundance of Reactive Oxygen Species, in A549 Cells (PMID 32578917)
- [coumarin analog affects reactive oxygen species metabolic process] which results in increased abundance of Reactive Oxygen Species, in A549 Cells, Intracellular Space (PMID 32578917)
- [CRABP2 protein affects reactive oxygen species metabolic process] which affects the abundance of Reactive Oxygen Species, in Ovary, Cell Line, Tumor (PMID 38493911)
- [[CRABP2 protein affects the susceptibility to olaparib] which affects reactive oxygen species metabolic process] which affects the abundance of Reactive Oxygen Species, in Ovary, Cell Line, Tumor (PMID 38493911)
- [crocin affects reactive oxygen species metabolic process] which results in increased abundance of Reactive Oxygen Species, in Thyroid Gland, Cell Line, Tumor, Intracellular Space (PMID 32886819, 35085590)
- [CRT 0066101 affects reactive oxygen species metabolic process] which results in increased abundance of Reactive Oxygen Species, in Lung, Cell Line, Tumor (PMID 37951334)
- [CRT 0066101 affects reactive oxygen species metabolic process] which results in increased abundance of Reactive Oxygen Species, in A549 Cells (PMID 37951334)
- CRT 0066101 promotes the reaction [[Carboplatin affects reactive oxygen species metabolic process] which results in increased abundance of Reactive Oxygen Species], in Lung, Cell Line, Tumor (PMID 37951334)
